4 reactions in ModelSEED biochemistry, ordered through shared intermediates.

1. rxn16463 | malonyl-CoA:benzoyl-CoA malonyltransferase (cyclizing) | 3 H+ + 3 Malonyl-CoA + Benzoyl-CoA => 4 CoA + 4 CO2 + 3,5-Dihydroxybiphenyl | EC 2.3.1.177
2. rxn46163 | unnamed reaction | S-Adenosyl-L-methionine + 3,5-Dihydroxybiphenyl <=> S-Adenosyl-homocysteine + H+ + 3-hydroxy-5-methoxybiphenyl
3. rxn47097 | 3-hydroxy-5-methoxybiphenyl monooxygenase | O2 + Reduced flavin + 3-hydroxy-5-methoxybiphenyl <=> H2O + H+ + Flavin + noraucuparin
4. rxn41629 | unnamed reaction | S-Adenosyl-L-methionine + noraucuparin <=> S-Adenosyl-homocysteine + H+ + Aucuparin

Name of this MetaCyc pathway: aucuparin biosynthesis
Classes: Phytoalexin Biosynthesis; Secondary Metabolite Biosynthesis